# EFNB1
Organism: Homo sapiens
Protein name: Ephrin-B1

Receptors in cell-cell communication lists:
- EPHB2 (Ephrin type-B receptor 2): listed by Baccin 2019 (via LIANA), CellCall (via LIANA), CellChatDB (via LIANA), CellChatDB v2, CellPhoneDB (via LIANA), CellPhoneDB v5, CellTalkDB, Cellinker (via LIANA), ConnectomeDB2025, EMBRACE (via LIANA), HPMR (via LIANA), ICELLNET (via LIANA), ICELLNET v2, LIANA consensus, LRdb, NicheNet v1, NicheNet v2, OmniPath ligrecextra, Pavlicev 2017, Ramilowski 2015, Raredon 2019, connectomeDB2020, iTALK; EPHB signalling; cell-cell contact; Signaling by Ephrin; ligand-receptor; Growth factor: Ephrins; plasma membrane ligand; literature supported; stimulation; Ephrins; PMID 15114347, 24003208, 11114742, 9330863, 8878483, 22568954, 29059157, 23331499, 9576626
- EPHB1 (Ephrin type-B receptor 1): listed by Baccin 2019 (via LIANA), CellCall (via LIANA), CellChatDB (via LIANA), CellChatDB v2, CellPhoneDB (via LIANA), CellPhoneDB v5, CellTalkDB, Cellinker (via LIANA), ConnectomeDB2025, EMBRACE (via LIANA), HPMR (via LIANA), ICELLNET (via LIANA), ICELLNET v2, LIANA consensus, LRdb, NicheNet v1, NicheNet v2, OmniPath ligrecextra, Pavlicev 2017, Ramilowski 2015, connectomeDB2020, iTALK; EPHB signalling; cell-cell contact; Signaling by Ephrin; ligand-receptor; Growth factor: Ephrins; plasma membrane ligand; literature supported; stimulation; PMID 15114347, 24003208, 11114742, 9330863, 11713248, 10669731, 12223469, 15777695, 22568954, 9267020, 23331499
- EPHB3 (Ephrin type-B receptor 3): listed by Baccin 2019 (via LIANA), CellCall (via LIANA), CellChatDB (via LIANA), CellChatDB v2, CellPhoneDB (via LIANA), CellPhoneDB v5, CellTalkDB, Cellinker (via LIANA), ConnectomeDB2025, EMBRACE (via LIANA), HPMR (via LIANA), ICELLNET v2, LIANA consensus, LRdb, NicheNet v1, NicheNet v2, OmniPath ligrecextra, Pavlicev 2017, Ramilowski 2015, connectomeDB2020, iTALK; EPHB signalling; cell-cell contact; Signaling by Ephrin; ligand-receptor; Growth factor: Ephrins; plasma membrane ligand; inferred from the human pair; literature supported; stimulation; PMID 15114347, 24003208, 11114742, 9330863, 22568954, 23331499, 9576626
- EPHB4 (Ephrin type-B receptor 4): listed by Baccin 2019 (via LIANA), CellCall (via LIANA), CellChatDB (via LIANA), CellChatDB v2, CellPhoneDB (via LIANA), CellPhoneDB v5, CellTalkDB, Cellinker (via LIANA), ConnectomeDB2025, EMBRACE (via LIANA), ICELLNET v2, LIANA consensus, LRdb, NicheNet v1, NicheNet v2, OmniPath ligrecextra, Pavlicev 2017, Ramilowski 2015, Raredon 2019, connectomeDB2020, iTALK; EPHB signalling; cell-cell contact; Signaling by Ephrin; ligand-receptor; Growth factor: Ephrins; plasma membrane ligand; inferred from the human pair; literature supported; stimulation; Ephrins; PMID 15114347, 24003208, 11114742, 9330863, 22568954, 28408722
- EPHA4 (Ephrin type-A receptor 4): listed by Baccin 2019 (via LIANA), CellChatDB (via LIANA), CellChatDB v2, CellPhoneDB (via LIANA), CellPhoneDB v5, CellTalkDB, Cellinker (via LIANA), ConnectomeDB2025, EMBRACE (via LIANA), ICELLNET v2, LIANA consensus, NicheNet v1, NicheNet v2, OmniPath ligrecextra, Pavlicev 2017, Ramilowski 2015, connectomeDB2020, iTALK; EPHB signalling; cell-cell contact; Signaling by Ephrin; ligand-receptor; Growth factor: Ephrins; plasma membrane ligand; inferred from the human pair; putative; PMID 15114347, 24003208, 22568954, 9330863, 28589441
- EPHB6 (Ephrin type-B receptor 6): listed by Baccin 2019 (via LIANA), CellCall (via LIANA), CellPhoneDB v5, CellTalkDB, Cellinker (via LIANA), ConnectomeDB2025, EMBRACE (via LIANA), HPMR (via LIANA), ICELLNET v2, LIANA consensus, LRdb, NicheNet v1, NicheNet v2, OmniPath ligrecextra, Pavlicev 2017, Ramilowski 2015, connectomeDB2020, iTALK; Signaling by Ephrin; ligand-receptor; Growth factor: Ephrins; plasma membrane ligand; literature supported; stimulation; PMID 15114347, 24003208, 11114742, 11713248, 22568954
- ERBB2 (Receptor tyrosine-protein kinase erbB-2): listed by Baccin 2019 (via LIANA), CellTalkDB, Cellinker (via LIANA), ConnectomeDB2025, EMBRACE (via LIANA), ICELLNET v2, LIANA consensus, LRdb, NicheNet v1, NicheNet v2, OmniPath ligrecextra, Ramilowski 2015, connectomeDB2020, iTALK; Growth factor: EGFR family; plasma membrane ligand; literature supported; predicted; PMID 22279592, 33961781
- EPHA6 (Ephrin type-A receptor 6): listed by CellTalkDB, EMBRACE (via LIANA), LIANA consensus, LRdb, NicheNet v1, OmniPath ligrecextra, Ramilowski 2015, iTALK; putative; predicted; PMID 32196115
- EPHA2 (Ephrin type-A receptor 2): listed by CellPhoneDB v5, ICELLNET v2, NicheNet v1, OmniPath ligrecextra; Signaling by Ephrin; ligand-receptor; Growth factor: Ephrins; predicted; PMID 35922511
- EPHA3 (Ephrin type-A receptor 3): listed by Cellinker (via LIANA), NicheNet v1, NicheNet v2; predicted
- DSG4 (Desmoglein-4): listed by Cellinker (via LIANA), NicheNet v2
- EVC2 (Limbin): listed by Cellinker (via LIANA), NicheNet v2
- FAM187B (Protein FAM187B): listed by Cellinker (via LIANA), NicheNet v2
- ITLN1 (Intelectin-1): listed by Cellinker (via LIANA), NicheNet v2
- LVRN (Aminopeptidase Q): listed by Cellinker (via LIANA), NicheNet v2
- NAALAD2 (N-acetylated-alpha-linked acidic dipeptidase 2): listed by Cellinker (via LIANA), NicheNet v2
- SLAMF9 (SLAM family member 9): listed by Cellinker (via LIANA), NicheNet v2
- TRHDE (Thyrotropin-releasing hormone-degrading ectoenzyme): listed by Cellinker (via LIANA), NicheNet v2
- CD99 (CD99 antigen): listed by NicheNet v1; predicted
- CLDN1 (Claudin-1): listed by Cellinker (via LIANA)
- DAG1 (Dystroglycan 1): listed by NicheNet v2
- EGFR (Epidermal growth factor receptor): listed by NicheNet v1; predicted
- EPHA1 (Ephrin type-A receptor 1): listed by NicheNet v1; predicted
- EPHA5 (Ephrin type-A receptor 5): listed by NicheNet v1; predicted
- EPHA7 (Ephrin type-A receptor 7): listed by NicheNet v1; predicted
- EPHA8 (Ephrin type-A receptor 8): listed by NicheNet v1; predicted
- F8WCM8: listed by OmniPath ligrecextra; PMID 11713248
- FLT4 (Vascular endothelial growth factor receptor 3): listed by NicheNet v1; predicted
- FZD5 (Frizzled-5): listed by NicheNet v1; predicted
- FZD6 (Frizzled-6): listed by NicheNet v1; predicted
- INSR (Insulin receptor): listed by NicheNet v1; predicted
- LRP2 (Low-density lipoprotein receptor-related protein 2): listed by NicheNet v1; predicted
- LRP6 (Low-density lipoprotein receptor-related protein 6): listed by NicheNet v1; predicted
- LRP8 (Low-density lipoprotein receptor-related protein 8): listed by NicheNet v1; predicted
- ROR2 (Tyrosine-protein kinase transmembrane receptor ROR2): listed by NicheNet v1; predicted
- SDC2 (Syndecan-2): listed by NicheNet v1; predicted
- UNC5C (Netrin receptor UNC5C): listed by NicheNet v1; predicted